SMG9: innate immunity interactions
Curated in InnateDB. Organism: Homo sapiens.

Complex of 4 interactors (physical association). anti bait coimmunoprecipitation, epithelial cell, cervical cancer cell line, PMID 19417104
Complex of 6 interactors (physical association). anti bait coimmunoprecipitation, epithelial cell, cervical cancer cell line, PMID 19417104
Complex of 9 interactors (physical association). anti bait coimmunoprecipitation, epithelial cell, cervical cancer cell line, PMID 19417104
IQGAP1 interacts with SMG9 (physical association). anti bait coimmunoprecipitation, epithelial cell, cervical cancer cell line, PMID 21640080
TRIM23 interacts with SMG9 (physical association). two hybrid, PMID 25416956